# HSCB
Organism: Homo sapiens
Identifier: Q8IWL3
Protein name: Iron-sulfur cluster co-chaperone protein HscB

Regulation collected from pathway and interaction resources:
1. AR (Androgen receptor) regulates transcription of HSCB [HTRIdb; PMID 20610535]
2. E2F4 (Transcription factor E2F4) regulates transcription of HSCB [HTRIdb; PMID 17531812]
3. Binding partners, no direction known: EPRS1 [HINT, IntAct; PMID 24606901, 28380382]; ETFA [HINT, IntAct; PMID 24606901, 28380382]; GLRX5 [HINT, IntAct; PMID 24606901, 28380382]; HSPA9 [HINT, IntAct; PMID 24606901, 28380382]; LYRM7 [HINT, IntAct; PMID 24606901, 28380382]; SDHAF1 [HINT, IntAct; PMID 24606901, 26749241, 28380382]; SDHB [HINT, IntAct; PMID 24606901, 26749241, 28380382]; SUCLG2 [HINT, IntAct; PMID 24606901, 28380382]

Intercellular roles and location: intracellular